A KEGG ortholog group

## Pathways
Regulation of actin cytoskeleton (map04810)
Prostate cancer (map05215)

## Functional classification
KEGG Orthology (KO) > Brite Hierarchies > Protein families: metabolism > Protein kinases
Enzymes > 2. Transferases > 2.7  Transferring phosphorus-containing groups > 2.7.10  Protein-tyrosine kinases > 2.7.10.1  receptor protein-tyrosine kinase
Protein kinases > Receptor tyrosine kinases (RTK) > INSR family [OT]

The ortholog described above: insulin receptor-related receptor
KEGG ortholog K05086
Symbol: INSRR
EC: 2.7.10.1

## Genes in model organisms
Homo sapiens (human): INSRR
Mus musculus (house mouse): Insrr
Rattus norvegicus (rat): Insrr

## References
Shier P and Watt VM. Primary structure of a putative receptor for a ligand of the insulin family. J Biol Chem 264:14605-8 (1989) PMID:2768234
Deyev IE et al. Insulin receptor-related receptor as an extracellular alkali sensor. Cell Metab 13:679-89 (2011) doi:10.1016/j.cmet.2011.03.022
